GTP metabolic reprogramming by IMPDH2: unlocking cancer cells’ fuelling mechanism
GTP metabolic reprogramming by IMPDH2: unlocking cancer cells’ fuelling mechanism. Satoshi Kofuji, et al. J Biochem. 2020 Oct;168(4):319-328. PMC7778356, F1

Purine nucleotide biosynthesis. Purine nucleotides are synthesized through two pathways, de novo pathway and salvage pathway. Glucose is metabolized to Ribose 5-phosphate through the pentose phosphate pathway. Then, Ribose 5-phosphate is converted to PRPP, which is the first metabolite of de novo purine biosynthesis. IMP can be converted into both ATP and GTP by ADSS and IMPDH, respectively.
